# DOI
Type: synthetic organic

Targets:
1. 5-ht1e receptor [HTR1E] (agonist, full agonist; pKi 5.5-5.8; human; PMID 8380639, 14744596)
2. 5-HT1F receptor [HTR1F] (agonist, full agonist; pKi 5.8; human; PMID 8380639)
3. 5-HT2A receptor [HTR2A] (agonist, full agonist; pKi 7.4-9.2; human; PMID 8534270, 2233697, 9933142)
4. 5-HT2A receptor [Htr2a] (agonist, full agonist; pKi 7.1; rat; PMID 11040033)
5. 5-HT2B receptor [HTR2B] (agonist, full agonist; pKi 7.6-7.7; human; PMID 9933142, 8078486, 12970106)
6. 5-HT2B receptor [Htr2b] (agonist, full agonist; pKi 7.6; rat; PMID 8078486, 8450835)
7. 5-HT2C receptor [HTR2C] (agonist, full agonist; pKi 7.2-8.6; human; PMID 9933142, 12970106, 10611640)